Regulon: Sde_0506 regulon
Organism: Pseudoalteromonas atlantica T6c
Source: RegPrecise 3
Regulator type: Transcription factor
Regulation mode: repressor
Size: 4 genes in 2 operons
Method: comparative genomics reconstruction; positions are relative to the first gene's start codon
Biological process: Sugar utilization
Regulator family: LacI
Regulator locus tag: Patl_2691
Regulog: Sde_0506 - Alteromonadales

Regulated operons:
- COG0673-COG1082. Sites: AAATGTAACCGTTAGCATTT at -243 (score 6.4); AAATGAAACCCGTTACATTT at -82 (score 6.7). Genes: COG0673 (Patl_2690): Predicted dehydrogenases and related proteins; COG1082 (Patl_2689): Predicted sugar isomerase.
- Sde_0506-COG1082. Sites: AAATGTAACGGGTTTCATTT at -233 (score 6.7); AAATGCTAACGGTTACATTT at -72 (score 6.4). Genes: Sde_0506 (Patl_2691): Transcriptional regulator for sugar utilization, LacI family protein; COG1082 (Patl_2692): Sugar phosphate isomerases/epimerases.
